cacna2d4a (ZFIN:ZDB-GENE-041210-213)
GO-CAM causal activity model. Organism: Danio rerio.

Annotated activities:
- cacna2d4a acts causally upstream of or within retinal cone cell development [PMID 31834350]